Organism: Homo sapiens

Steps (the source gives no order):

1. SUMOylation of NFKBIA with SUMO1
Inputs: SUMO1:C93-UBE2I + NFKBIA
Outputs: UBE2I + monoSUMO1-K21-NFKBIA
Takes place in: nucleoplasm
Enzyme or catalyst: SUMO1:C93-UBE2I, SUMO transferase activity (active unit: UBE2I)
NFKBIA (IKBA, IkappaBalpha) is SUMOylated at lysine-21 with SUMO1 (Desterro et al. 1998, Rodriguez et al. 2001, Liu et al. 2009). SUMOylation blocks ubiquitin-mediated proteolysis of NFKBIA and thereby inhibits NF-kappaB dependent transcription and acts as an anti-inflammatory. Adenosine signaling increases SUMOylation of NFKBIA with SUMO1. Nuclear import of NFKBIA is required for SUMOylation.
Where:
  SUMO1:C93-UBE2I = complex of SUMO1-C93-UBE2I, UBE2I-G97-SUMO1
  SUMO1-C93-UBE2I: with S-(glycyl)-L-cysteine (Cys-Gly) at 93
  UBE2I-G97-SUMO1: with S-(glycyl)-L-cysteine (Cys-Gly) at 97
  monoSUMO1-K21-NFKBIA: with sumoylated lysine at 21
PMID: 19297320, 11124955, 9734360
Follows, from another pathway: Transfer of SUMO1 from E1 to UBE2I (UBC9)

2. TOPORS SUMOylates IKBKE with SUMO1
Inputs: p-S172-IKBKE + SUMO1:C93-UBE2I
Outputs: UBE2I + monoSUMO1-K231-p-S172-IKBKE
Takes place in: nucleoplasm
Enzyme or catalyst: TOPORS, SUMO transferase activity
TOPORS SUMOylates phosphorylated IKBKE (IKKI, IKKE) with SUMO1 at lysine-231 (Renner et al. 2010). SUMOylation causes IKBKE to localize with PML in the nucleus and is required for IKBKE to trigger phosphorylation of NF-kappaB p65.
Where:
  p-S172-IKBKE: with O-phospho-L-serine at 172
  monoSUMO1-K231-p-S172-IKBKE: with O-phospho-L-serine at 172, sumoylated lysine at 231
PMID: 20188669
Follows, from another pathway: Transfer of SUMO1 from E1 to UBE2I (UBC9)

3. SUMOylation of NFKB2 with SUMO1
Inputs: NFKB2(1-900) + 4 SUMO1:C93-UBE2I
Outputs: monoSUMO1-K90,K298,K689,K863-NFKB2(1-900) + 4 UBE2I
Takes place in: cytosol
Enzyme or catalyst: SUMO1:C93-UBE2I, SUMO transferase activity
Unprocessed NFKB2 p100 is SUMOylated with SUMO1 at lysine-90, lysine-298, lysine-689, and lysine-863 (Vatsyayan et al. 2008). SUMOylation of p100 is required for phosphorylation of p100 prior to processing to yield p52. Blockage of SUMOylation consequently interferes with import of NFKB2 p52 into the nucleus.
Where:
  monoSUMO1-K90,K298,K689,K863-NFKB2(1-900): with sumoylated lysine at 90, sumoylated lysine at 298, sumoylated lysine at 689, sumoylated lysine at 863
PMID: 18617892
Follows, from another pathway: Transfer of SUMO1 from E1 to UBE2I (UBC9)

4. SUMOylation of PKR
Inputs: 6 SUMO1,2-UBE2I + 2 EIF2AK2
Outputs: 6 UBE2I + SUMO-EIF2AK2 dimer
Takes place in: cytosol
Enzyme or catalyst: unknown protein, SUMO ligase activity
SUMO (Small Ubiquitin-like Modifier) proteins 1 and 2 (SUMO1, SUMO2) interact with protein kinase R (PKR, EIF2AK2) in both a covalent and non-covalent manner. SUMO E3 ligases can modify PKR on lysine residues 60, 150, and 440. Non-covalent interaction (complexation) of SUMO1 with PKR facilitates this covalent SUMOylation with subsequent autophosphorylation of PKR. However, as soon as lysine-162 is autophosphorylated, any complexation of SUMO1 is abandoned (de la Cruz-Herrera et al, 2014; de la Cruz-Herrera et al, 2017).
Where:
  SUMO1,2-UBE2I = any of SUMO1:C93-UBE2I, SUMO2-C93-UBE2I
  SUMO2-C93-UBE2I: with S-(glycyl)-L-cysteine (Cys-Gly) at 93
  SUMO-EIF2AK2 dimer = complex of 2 SUMO-EIF2AK2
  SUMO-EIF2AK2: with sumoylated lysine at 60, sumoylated lysine at 150, sumoylated lysine at 440
PMID: 25074923, 29070839
Follows, from another pathway: Transfer of SUMO1 from E1 to UBE2I (UBC9); Transfer of SUMO2 from E1 to UBE2I (UBC9)

5. PIAS4 SUMOylates IKBKG with SUMO1
Inputs: 2 SUMO1:C93-UBE2I + IKBKG
Outputs: 2 UBE2I + monoSUMO1-K277,K309-IKBKG
Takes place in: nucleoplasm
Enzyme or catalyst: PIAS4, SUMO transferase activity
PIAS4 SUMOylates IKBKG with SUMO1 at lysine-277 and lysine-309 (Huang et al. 2003, Mabb et al. 2006). SUMOylation occurs in the nucleus when IKBKG is unbound to IKK. The interaction between PIAS4 and IKBKG is increased by genotoxic stress. SUMOylation is independent of ATM.
Where:
  monoSUMO1-K277,K309-IKBKG: with sumoylated lysine at 277, sumoylated lysine at 309
PMID: 14651848, 16906147
Follows, from another pathway: Transfer of SUMO1 from E1 to UBE2I (UBC9)

6. PIAS3 SUMOylates RELA with SUMO3
Inputs: 12 SUMO3:UBE2I + RELA:RELA:DNA
Outputs: 12 UBE2I + SUMO3-RELA:SUMO3-RELA:DNA
Takes place in: nucleoplasm
Enzyme or catalyst: PIAS3, SUMO transferase activity
PIAS3 SUMOylates RELA with SUMO3 at lysine-37, lysine-121, and lysine-122 (Liu et al. 2012, Hendriks et al. 2014). SUMOylation occurs when RELA is bound to NF-kB binding sites on DNA in the nucleus. SUMOylation represses transcriptional activity of RELA and is enhanced by NF-kB activation by TNFalpha.
Where:
  SUMO3:UBE2I = complex of SUMO3-C93-UBE2I, UBE2I-G92-SUMO3
  SUMO3-C93-UBE2I: with S-(glycyl)-L-cysteine (Cys-Gly) at 93
  UBE2I-G92-SUMO3: with S-(glycyl)-L-cysteine (Cys-Gly) at 92
  RELA:RELA:DNA = complex of DNA, RELA:RELA
  RELA:RELA = complex of 2 RELA
  SUMO3-RELA:SUMO3-RELA:DNA = complex of DNA, SUMO3-RELA Dimer
  SUMO3-RELA Dimer = complex of 2 polySUMO3-K37,K122,K123-RELA
  polySUMO3-K37,K122,K123-RELA: with sumoylated lysine at 37, sumoylated lysine at 122, sumoylated lysine at 123
PMID: 25218447, 22649547
Follows, from another pathway: Transfer of SUMO3 from E1 to UBE2I (UBC9)

Participating genes (12): EIF2AK2, IKBKE, IKBKG, NFKB2, NFKBIA, PIAS3, PIAS4, RELA, SUMO1, SUMO3, TOPORS, UBE2I

Name of the pathway: SUMOylation of immune response proteins
Reactome R-HSA-4755510

Parent pathway: SUMO E3 ligases SUMOylate target proteins

NF-kappaB transcription factors are sequestered in the cytosol due to their association with IkappaB. During activation of NF-kappaB, IKK phosphorylates IkappaB, releasing NF-kappaB for importation into the nucleus. NF-kappaB transcription factors, the NFKBIA component of IkappaB, and subunits of the IKK complex can be SUMOylated (reviewed in Kracklauer and Schmidt 2003, Liu et al. 2013). SUMOylations of IkappaB, NFKBIA, and RELA inhibit NF-kappaB signaling; SUMOylation of NFKB2 is required for proteolytic processing.
PMID: 14613580, 23953672